# tweety
Organism: Homo sapiens
Source: Surfaceome, functional category of intercellular communication
Parent category: transporter

Members (3):
TTYH1, TTYH2, TTYH3